MNXR154850: L Histidinylglycine transport via diffusion extracellular to periplasm

Reaction: Beta alanylL leucine [side 1] = Beta alanylL leucine [side 2]
Mass and charge balanced. Transport between compartments.

The same reaction in each source database:
- BiGG BALALEUtex (L Histidinylglycine transport via diffusion extracellular to periplasm): Beta alanylL leucine [periplasm] = Beta alanylL leucine [extracellular]
- BiGG EX_balaleu_e (Beta alanyl L leucine exchange): Beta alanylL leucine [model boundary] = Beta alanylL leucine [extracellular]
